Pathway: S-adenosyl-L-methionine biosynthesis
Organism: Alcanivorax borkumensis (strain ATCC 700651 / DSM 11573 / NCIMB 13689 / SK2)

Class: Amino-acid biosynthesis

Sub-pathway: S-adenosyl-L-methionine from L-methionine
Step 1 of 1: S-adenosylmethionine synthase, gene metK (ABO_2617), UniProt Q0VL83, EC 2.5.1.6
  L-methionine + ATP + H2O = S-adenosyl-L-methionine + phosphate + diphosphate [RHEA:21080]
  Cofactors: Mg(2+), K(+)
  Location: Cytoplasm
  Function: Catalyzes the formation of S-adenosylmethionine (AdoMet) from methionine and ATP. The overall synthetic reaction is composed of two sequential steps, AdoMet formation and the subsequent tripolyphosphate hydrolysis which occurs prior to release of AdoMet from the enzyme.
  Evidence for the pathway: by sequence model
